EC 3.1.4.14: [acyl-carrier-protein] phosphodiesterase (BRENDA)
Reaction: holo-[acyl-carrier protein] + H2O = 4'-phosphopantetheine + apo-[acyl-carrier protein]
Class: Hydrolases > Acting on ester bonds > Phosphoric-diester hydrolases
Synonyms: ACP phosphodiesterase, holofatty acid synthetase hydrolase, 4'-phosphopantetheine hydrolase, ACP hydrolase, acyl carrier protein phosphodiesterase, AcpH, ACP hydrolyase
KEGG pathways: Pantothenate and CoA biosynthesis; Purine metabolism
BRENDA pathways: lipid metabolism
MetaCyc pathways: acyl carrier protein metabolism

Protein in Escherichia coli: studied in [Vagelos 1967, Fischl 1990, Thomas 2005, Thomas 2010]; acpH (P21515) [Thomas 2007]
Natural substrates and products in Escherichia coli: acyl-carrier protein + H2O -> 4'-phosphopantetheine + apoprotein (CoA donates 4'-phosphopantetheine as prosthetic group) [Vagelos 1967]; acyl-carrier protein + H2O -> 4'-phosphopantetheine + apoprotein [Fischl 1990]; acyl-carrier protein + H2O -> 4'-phosphopantetheine + apoprotein (ACP phosphodiesterase activity is not essential for growth, although it is required for turnover of the acyl carrier protein prosthetic group in vivo) [Thomas 2005]
Substrates and products in Escherichia coli: Clostridium butyricum acyl-carrier protein + H2O -> 4'-phosphopantetheine + apoprotein acyl-carrier protein [Vagelos 1967]; E. coli acyl-carrier protein + H2O -> 4'-phosphopantetheine + apoprotein of acyl-carrier protein (no activity on large peptides of E. coli acyl-carrier-protein) [Vagelos 1967]; E. coli acyl-carrier protein + H2O -> 4'-phosphopantetheine + apoprotein of acyl-carrier protein [Fischl 1990]; acyl-carrier protein + H2O -> 4'-phosphopantetheine + apoprotein (cleavage of acyl carrier protein species with acyl chains of 6-16 carbon atoms and is active on some non-native acyl carrier protein species. Preference for inacylated acyl carrier proteins and short chain acyl carrier proteins over the medium and long chain species) [Thomas 2005]; acyl-carrier-protein + H2O -> 4'-phosphopantetheine + apo-[acyl-carrier-protein] [Thomas 2007]; acyl-carrier protein + H2O -> 4'-phosphopantetheine + apoprotein [Thomas 2010]; ethyldethia-acyl-carrier protein + H2O -> ? + apoprotein [Thomas 2010]; AcpH readily removes the N-pentylpantothenamide-modified prosthetic group of acyl carrier proteinboth in vivo and in vitro [Thomas 2010]
Metals and ions in Escherichia coli: Co2+ (required, or other divalent cations) [Vagelos 1967]; Fe2+ (required, or other divalent cations) [Vagelos 1967]; Mg2+ (required, or other divalent cations) [Vagelos 1967]; Mn2+ (required, or other divalent cations) [Vagelos 1967]; Zn2+ (required, or other divalent cations) [Vagelos 1967]; Mg2+ [Fischl 1990]; Mn2+ (increased activity in combination with Mg2+) [Fischl 1990]; Mn2+ (required) [Thomas 2007]
Activators (+) in Escherichia coli: 2-mercaptoethanol (required) [Vagelos 1967]; dithiothreitol (required) [Vagelos 1967]; CHAPS [Fischl 1990]; Triton X-100 (biphasic, optimal stimulation at 1 mM) [Fischl 1990]
Inhibitors (-) in Escherichia coli: SDS [Fischl 1990]
KM in Escherichia coli: 0.0017 mM for acyl-carrier protein [Vagelos 1967]
Localisation in Escherichia coli: soluble (aggregates upon overexpression in vivo or concentration in vitro) [Thomas 2005]
Variants in Escherichia coli: D24N (low level of activity) [Thomas 2007]; D78N (no activity) [Thomas 2007]; D82N (no activity) [Thomas 2007]; H6Q (low level of activity) [Thomas 2007]
Subunits in Escherichia coli: x * 25000, SDS-PAGE [Fischl 1990]
Molecular weight in Escherichia coli: 25000 Da (x * 25000, SDS-PAGE) [Fischl 1990]
pH optimum in Escherichia coli: 8.5-10.5 [Vagelos 1967]
pH range in Escherichia coli: 7.2 (not active below) [Vagelos 1967]
Temperature optimum in Escherichia coli: 42 °C [Fischl 1990]
Thermal stability in Escherichia coli: 60 °C (loss of activity after 15 min in the absence of SDS) [Fischl 1990]; 90 °C (stable in the presence of 1% SDS) [Fischl 1990]
Stability in Escherichia coli: 90°C, 1% SDS, 10 min, 20% loss of activity [Fischl 1990]
Purification in Escherichia coli: partial [Vagelos 1967]
Renaturation in Escherichia coli: refolding in purification step using Profoldin soluble protein folding column [Thomas 2007]
Names used in Escherichia coli: ACP phosphodiesterase [Fischl 1990, Thomas 2005, Thomas 2010]; ACP hydrolase [Thomas 2005]; acyl carrier protein phosphodiesterase [Thomas 2005, Thomas 2007, Thomas 2010]; ACP hydrolyase [Thomas 2007]; AcpH [Thomas 2007, Thomas 2010]

Protein in Pseudomonas aeruginosa: studied in [Murugan 2010]
Substrates and products in Pseudomonas aeruginosa: 2',3'-cAMP + H2O -> 3'-AMP [Murugan 2010]; acyl-carrier protein + H2O -> 4'-phosphopantetheine + apoprotein (acyl-carrier protein holo-PA2966 is converted completely back to its apo-form within 40 min, whereas the acyl-carrier proteins PA1869 and PA4226 remain in its holo form even after prolonged incubation. Partial conversion is observed for acyl-carrier protein PA3334 with both the apo and holo forms present after the incubation) [Murugan 2010]; acyl-carrier protein domain of the iterative polyketide synthase in calicheamicin biosynthesis + H2O -> ? (partial conversion) [Murugan 2010]; acyl-carrier protein from Escherichia coli fatty acid synthesis pathway + H2O -> ? (complete conversion) [Murugan 2010]; bis-4-nitrophenyl phosphate + H2O -> ? [Murugan 2010]; CalE8 + H2O -> ? [Murugan 2010]; AcpH does not hydrolyze 3',5'-cAMP [Murugan 2010]; acyl-carrier protein domain from the modular polyketide synthase DEBS is a poor substrate for AcpH [Murugan 2010]; peptidyl carrier protein domain of non-ribosomal peptide synthase + H2O -> ? (complete conversion) [Murugan 2010]; thymidine 5-monophosphate 4-nitrophenyl ester + H2O -> ? [Murugan 2010]
KM in Pseudomonas aeruginosa: 0.4 mM for bis-4-nitrophenyl phosphate [Murugan 2010]; 1 mM for 2',3'-cAMP [Murugan 2010]
kcat in Pseudomonas aeruginosa: 0.004 s-1 for 2',3'-cAMP [Murugan 2010]; 0.21 s-1 for bis-4-nitrophenyl phosphate [Murugan 2010]
Subunits in Pseudomonas aeruginosa: monomer (about half of the soluble fraction of AcpH is obtained as monomeric protein) [Murugan 2010]
Storage in Pseudomonas aeruginosa: AcpH is stable enough that it can be concentrated and stored at concentrations up to 1 mg/ml without causing severe aggregation [Murugan 2010]
Cloning in Pseudomonas aeruginosa: expressed in Escherichia coli BL21(DE3) cells [Murugan 2010]
Purification in Pseudomonas aeruginosa: Ni2+-NTA resin column chromatography and Superdex-75 gel filtration [Murugan 2010]
Names used in Pseudomonas aeruginosa: AcpH [Murugan 2010]; acyl carrier protein phosphodiesterase [Murugan 2010]

Protein in Rattus norvegicus: studied in [Burton 1979, Sobhy 1979, Burton 1968, Tweto 1971]
Natural substrates and products in Rattus norvegicus: acyl-carrier protein + H2O -> 4'-phosphopantetheine + apoprotein (CoA donates 4'-phosphopantetheine as prosthetic group) [Burton 1979]
Substrates and products in Rattus norvegicus: holo-fatty acid synthetase + H2O -> apo-fatty acid synthetase + 4'-phosphopantetheine (specific for rat liver holo-fatty acid synthetase, no activity on pigeon liver holo-fatty acid synthetase) [Burton 1979, Sobhy 1979]; holo-fatty acid synthetase + H2O -> apo-fatty acid synthetase + 4'-phosphopantetheine (no activity on coenzyme A) [Sobhy 1979]; holo-fatty acid synthetase + H2O -> apo-fatty acid synthetase + 4'-phosphopantetheine (1 mol holo-fatty acid synthetase contains 1 mol 4'-phosphopantetheine) [Sobhy 1979]
Metals and ions in Rattus norvegicus: Mg2+ (required, or other divalent cations) [Burton 1979, Sobhy 1979]
Activators (+) in Rattus norvegicus: 2-mercaptoethanol (required) [Sobhy 1979]; dithiothreitol (required) [Sobhy 1979]
Source tissue in Rattus norvegicus: liver [Burton 1979, Burton 1968, Tweto 1971]
pH optimum in Rattus norvegicus: 7 [Burton 1979]
Temperature optimum in Rattus norvegicus: 37 °C [Burton 1979]
Storage in Rattus norvegicus: -20oC, dithiothreitol, several months, no loss of activity [Burton 1979]; -20oC, under nitrogen, dithiothreitol or 2-mercaptoethanol, long periods, no loss of activity [Sobhy 1979]
Purification in Rattus norvegicus: partial [Burton 1979, Sobhy 1979]; 1 mol holo-fatty acid synthetase contains 1 mol 4'-phosphopantetheine [Sobhy 1979, Burton 1968]; 4'-phosphopantetheine is periodically removed from and replaced on the holo-fatty acid synthetase [Tweto 1971]
Names used in Rattus norvegicus: holofatty acid synthetase hydrolase [Burton 1979, Sobhy 1979]; 4'-phosphopantetheine hydrolase [Sobhy 1979]

Protein in Pseudomonas aeruginosa PAO-1: studied in [Murugan 2010]
Substrates and products in Pseudomonas aeruginosa PAO-1: 2',3'-cAMP + H2O -> 3'-AMP [Murugan 2010]; acyl-carrier protein + H2O -> 4'-phosphopantetheine + apoprotein (acyl-carrier protein holo-PA2966 is converted completely back to its apo-form within 40 min, whereas the acyl-carrier proteins PA1869 and PA4226 remain in its holo form even after prolonged incubation. Partial conversion is observed for acyl-carrier protein PA3334 with both the apo and holo forms present after the incubation) [Murugan 2010]; acyl-carrier protein domain of the iterative polyketide synthase in calicheamicin biosynthesis + H2O -> ? (partial conversion) [Murugan 2010]; AcpH does not hydrolyze 3',5'-cAMP [Murugan 2010]; acyl-carrier protein domain from the modular polyketide synthase DEBS is a poor substrate for AcpH [Murugan 2010]

Protein in Sus scrofa: studied in [Burton 1968, Kim 1977]
Natural substrates and products in Sus scrofa: acyl-carrier protein + H2O -> 4'-phosphopantetheine + apoprotein [Kim 1977]
Substrates and products in Sus scrofa: holo-fatty acid synthetase + H2O -> apo-fatty acid synthetase + 4'-phosphopantetheine [Kim 1977]
Source tissue in Sus scrofa: liver [Burton 1968, Kim 1977]
Purification in Sus scrofa: partial, amino acid composition [Kim 1977]

References:
[Vagelos 1967] Vagelos, P.R.; Larrabee, A.R. Acyl carrier protein. IX. Acyl carrier protein hydrolase (1967), J. Biol. Chem., 242, 1776-1781.
[Burton 1979] Burton, D.N.; Sobhy, C.; Jenik, R.A.; Porter, J.W. Interconversion of apo- and holofatty acid synthetases of rat and pigeon liver (1979), Methods Enzymol., 62, 249-262.
[Sobhy 1979] Sobhy, C. Regulation of fatty acid synthetase activity. The 4'-phosphopantetheine hydrolase of rat liver (1979), J. Biol. Chem., 254, 8561-8566.
[Fischl 1990] Fischl, A.S.; Kennedy, E.P. Isolation and properties of acyl carrier protein phosphodiesterase of Escherichia coli (1990), J. Bacteriol., 172, 5445-5449.
[Burton 1968] Burton, D.N.; Haavik, A.G.; Porter, J.W. Comparative studies of the rat and pigeon liver fatty acid synthetases (1968), Arch. Biochem. Biophys., 126, 141-154.
[Tweto 1971] Tweto, J.; Liberati, M.; Larrabee, A.R. Protein turnover and 4'-phosphopantetheine exchange in rat liver fatty acid synthetase (1971), J. Biol. Chem., 246, 2468-2471.
[Kim 1977] Kim, M.; Qureshi, A.A.; Jenik, R.A.; Lornitzo, F.A.; Porter, J.W. Apo- and holofatty acid synthetases from pigeon liver (1977), Arch. Biochem. Biophys., 181, 580-590.
[Thomas 2005] Thomas, J.; Cronan, J.E. The enigmatic acyl carrier protein phosphodiesterase of Escherichia coli: genetic and enzymological characterization (2005), J. Biol. Chem., 280, 34675-34683.
[Thomas 2007] Thomas, J.; Rigden, D.J.; Cronan, J.E. Acyl carrier protein phosphodiesterase (AcpH) of Escherichia coli is a non-canonical member of the HD phosphatase/phosphodiesterase family (2007), Biochemistry, 46, 129-136.
[Thomas 2010] Thomas, J.; Cronan, J.E. Antibacterial activity of N-pentylpantothenamide is due to inhibition of coenzyme A synthesis (2010), Antimicrob. Agents Chemother., 54, 1374-1377.
[Murugan 2010] Murugan, E.; Kong, R.; Sun, H.; Rao, F.; Liang, Z.X. Expression, purification and characterization of the acyl carrier protein phosphodiesterase from Pseudomonas aeruginosa (2010), Protein Expr. Purif., 71, 132-138.